# References for The Multi-Copper-containing Ferroxidase (MCFO) Family (TC 8.A.105)

Ahn, C., J.S. Choi, and E.B. Jeung. (2018). Organ‑specific expression of the divalent ion channel proteins NCKX3, TRPV2, CTR1, ATP7A, IREG1 and HEPH in various canine organs. Mol Med Rep 18: 1773-1781.
Vashchenko, G. and R.T. MacGillivray. (2013). Multi-copper oxidases and human iron metabolism. Nutrients 5: 2289-2313.
Zhang, Y., Z. Chen, J.G. Chen, X.F. Chen, D.H. Gu, Z.M. Liu, Y.D. Gao, and B. Zheng. (2021). Ceruloplasmin overexpression is associated with oncogenic pathways and poorer survival rates in clear-cell renal cell carcinoma. FEBS Open Bio 11: 2988-3004.